Estradiol
KEGG drug group DG00462

Class:
  Hormonal agent
  DG01986  Estrogen
  DG01584  Estrogen receptor agonist
  Metabolizing enzyme substrate
  DG01633  CYP3A/CYP3A4 substrate
  DG02913  CYP3A4 substrate

Members:
  D00105  Estradiol (JAN/USP/INN)  <JP/US>
  D01413  Estradiol valerate (JAN/USP/INN)  <JP/US>
  D01617  Estradiol dipropionate (JAN)
  D01953  Estradiol benzoate (JP19/USP)
  D04061  Estradiol acetate (USAN)  <US>
  D04063  Estradiol cypionate (USP)  <US>
  D04064  Estradiol enanthate (USAN)
  D04065  Estradiol undecylate (USAN/INN)
  D07918  Estradiol hemihydrate  <US>
  D07919  Estradiol 17 beta-hemisuccinate

Comment:
  ATC code: G03CA03
